Automatic matches of the figure's words to Homo sapiens gene names (unchecked): EGFR, ERBB2, HRAS, SRC, NKX3-1, AR, PTEN, BAD, MDM2, FGFR3, CDKN2A, CDK2, TF, PLAT, PLAU, BCL2, GLS
Automatic matches of the figure's words to Mus musculus gene names (unchecked): Egfr, Erbb2, ras, Src, Nkx3-1, Ar, Pten, tp, Bad, Mdm2, Fgfr3, Cdkn2a, tor, Cdk2, Plat, Plau, Bcl2, Gls

Caption: The KEGG prostate cancer pathway hsa05215 (A) and bladder cancer pathway hsa05219 (B) []. The boxes represent genes. The colors visualize log2 fold-changes of genes differentially expressed in cell lines relative to tissue samples, with yellow standing for upregulation and blue for downregulation. Boxes representing multiple genes display the mean log2 fold-change. The visualization of deregulation was capped at log2 fold-changes of ± 5. Boxes in the prostate cancer pathway (A) are divided into PAC on the left and PAC metastasis, while log2 fold-changes in the TCC cell lines are shown in the bladder cancer pathway (B). With the exception of TMPRSS2, CCND1 and BCL2, whose Ensembl identifiers (ENSCAFG00000010190, ENSCAFG00000010700 and ENSCAFG00000000068) were not recognized by the visualization tool, genes depicted in white were not considered expressed
Paper: RNA-seq of nine canine prostate cancer cell lines reveals diverse therapeutic target signatures. Eva-Maria Packeiser, et al. Cancer Cell Int. 2022;22:54. PMC8812184, F8
Pathway figure: RNA-seq of nine canine prostate cancer cell lines reveals diverse therapeutic target signatures
